Organism: Homo sapiens
Source: HGNC, functional category of intercellular communication
Parent category: transporter

Members (11):
1. ATP1A1, ATP1A2, ATP1A3, ATP1A4, ATP1B1, ATP1B2, ATP1B3, NKAIN1, NKAIN2, NKAIN3, NKAIN4

Category: sodium potassium atpase